AGXT (Homo sapiens): relations recorded in PathBank
The pairs below are inferred automatically from reactions and complexes. Any citations are for those, not for the pair itself.

AGXT catalyses a step that follows the step catalysed by LDHD [PMID 6783036, 11955284, 12127981]; ME1 [PMID 6783036].
AGXT catalyses a step that precedes the step catalysed by DLAT; DLD; LDHD; ME1; PDHA1; PDHB.